ERGIC3 (ERGIC and golgi 3)
Signalling relations curated in SPIKE. Organism: Homo sapiens.

- Interacts with: ERGIC1 (Y2H) [PMID 15308636, 17145710]